One subsystem of iAF692, a genome-scale metabolic model of Methanosarcina barkeri str. Fusaro: 10 reactions and 13 genes.

- N2-Acetyl-L-ornithine + 2-Oxoglutarate ⇌ N-Acetyl-L-glutamate 5-semialdehyde + L-Glutamate in the cytosol. Acetylornithine transaminase (EC 2.6.1.11), encoded by Mbar_A3279 or Mbar_A0871. Rhea 18051, 18050; KEGG R02283; MetaNetX MNXR95388.
- N-Acetyl-L-glutamate 5-semialdehyde + NADP+ + Phosphate ⇌ N-Acetyl-L-glutamyl 5-phosphate + H+ + NADPH in the cytosol. N-acetyl-g-glutamyl-phosphate reductase (EC 1.2.1.38), encoded by Mbar_A2001. Rhea 21590, 21591; KEGG R03443; MetaNetX MNXR95530.
- Acetyl-CoA + L-Glutamate → N-Acetyl-L-glutamate + CoA + H+ in the cytosol. N-acetylglutamate synthase (EC 2.3.1.1), encoded by (Mbar_A0723 or Mbar_A0587) or Mbar_A2003. Rhea 24295, 24292; KEGG R00259; MetaNetX MNXR95259.
- N-Acetyl-L-glutamate + ATP → N-Acetyl-L-glutamyl 5-phosphate + ADP in the cytosol. Acetylglutamate kinase (EC 2.7.2.8), encoded by Mbar_A1181. Rhea 14632, 14631; KEGG R02649; MetaNetX MNXR95256.
- N2-Acetyl-L-ornithine + L-Glutamate ⇌ N-Acetyl-L-glutamate + Ornithine in the cytosol. Ornithine transacetylase (EC 2.3.1.35), encoded by Mbar_A2003. Rhea 15349, 15350; KEGG R02282; MetaNetX MNXR102221.
- ATP + L-Glutamate → ADP + L-Glutamate 5-phosphate in the cytosol. Glutamate 5-kinase (EC 2.7.2.11), encoded by Mbar_A0481. Rhea 14878, 14880; KEGG R00239; MetaNetX MNXR100277.
- 5-Oxoproline + ATP + 2 H2O ⇌ ADP + L-Glutamate + H+ + Phosphate in the cytosol. 5-Oxoproline amidohydrolase (ATP-hydrolysing) (ir) (EC 3.5.2.9), encoded by Mbar_A3345. Rhea 10348, 10349; KEGG R00251; MetaNetX MNXR138674.
- Chorismate → Prephenate in the cytosol. Chorismate mutase (EC 5.4.99.5), encoded by Mbar_A1930 or Mbar_A3126. Rhea 13897, 13899; KEGG R01715; MetaNetX MNXR96708.
- NAD+ + Prephenate → 3-(4-Hydroxyphenyl)pyruvate + CO2 + NADH in the cytosol. Prephenate dehydrogenase (EC 1.3.1.12), encoded by Mbar_A0924. Rhea 13872, 13870; KEGG R01728; MetaNetX MNXR103121.
- S-Adenosyl-L-methionine + 2 3 Carboxy 3 aminopropyl L histidine → S-Adenosyl-L-homocysteine + 2 3 Carboxy 3 methylammonio propyl L histidine + H+ in the cytosol. Diphthine synthase (EC 2.1.1.98), encoded by Mbar_A2900. Rhea 20148, 20146; MetaNetX MNXR126037.

Subsystem: Amino Acid Metabolism